Pathway figure: SIRT3-FOXO3a longevity axis and its integration with NIR-induced melatonin synthesis
Paper: Optimizing Brain Biology Through Near-Infrared-Induced Mitochondrial Melatonin Synthesis: A Hypothesis Paper. Alexander Muacevic, et al. Cureus. 2026 Mar 16;18(3). PMC13082436, F4
Text mining of the figure suggests these Homo sapiens genes: SOD2, GPX1, ATG12, BNIP3, PINK1, SIRT3, IL6

Caption: (A) FOXO3a activation pathway: Melatonin stimulates SIRT3, which deacetylates FOXO3a at multiple lysine residues. Deacetylated FOXO3a translocates to the nucleus where it binds to FHREs in target gene promoters. (B) FOXO3a transcriptional targets encompass four major cellular quality control programs: antioxidant defense (SOD2, catalase, GPX1), autophagy and proteostasis (ATG genes, BNIP3, LC3), mitochondrial quality control (PINK1, Parkin for mitophagy), and stem cell maintenance (quiescence regulators). (C) Relevance to AD: ApoE4, the major AD genetic risk factor, represses FOXO3a through increased phosphorylation at Ser253, leading to cytoplasmic retention and degradation. This results in decreased autophagy-related proteins (ATG12, Beclin-1, BNIP3, PINK1) and correlates with increased phosphorylated tau levels. The FOXO3 longevity genotype (G-allele of rs2802292) confers protection against AD risk, particularly in the context of hypertension. (D) Implications: If NIR-induced melatonin synthesis activates SIRT3-FOXO3a signaling, PBM could provide non-pharmacological activation of one of evolution's most validated longevity programs.SIRT3: sirtuin 3; FOXO3a: forkhead box O3a; NIR: near-infrared; FHREs: forkhead response elements; SOD2: superoxide dismutase 2; AD: Alzheimer's disease; PBM: photobiomodulation; Ac: acetyl group; P: phosphate groupImage created by the Mercola graphic design team, located in Manila, Philippines, using Adobe Illustrator and Adobe Photoshop (San Jose, California, United States)
